A compound

[Properties]
Formula: C20H24N8O6
Exact mass: 472.1819
Mol weight: 472.45

[Reactions]
this compound + L-Glutamate <=> Tetrahydrofolate + N-Formimino-L-glutamate (R02287, EC 2.1.2.5)
this compound + H+ <=> 5,10-Methenyltetrahydrofolate + Ammonia (R02302, EC 4.3.1.4)
this compound + Glycine <=> Tetrahydrofolate + N-Formiminoglycine (R02729, EC 2.1.2.4)

[Pathways]
One carbon pool by folate (map00670)
Metabolic pathways (map01100)

The compound described above: 5-Formiminotetrahydrofolate
KEGG compound C00664
Also called: 5-Formimidoyltetrahydrofolate

[Cross-references]
PubChem: 3933
ChEBI: 15639 168563
J-GLOBAL: J2.729.864H
